PuuR (puuR, PA5103)

Organism: Pseudomonas aeruginosa PAO1
Location: Periplasmic
General function: transport
Specific function: transporter activity

Gene Ontology
Function: transporter activity
Process: transport